mannosylfructose biosynthesis (MetaCyc pathway; reactions matched in BKMS-react)

- mannosylfructose-phosphate synthase (EC 2.4.1.246): GDP-mannose + D-fructose 6-phosphate = GDP + beta-D-fructofuranosyl-alpha-D-mannopyranoside 6F-phosphate
   note: natural substrates
   ids: KEGG R08947; MetaCyc RXN-9935; BRENDA BR48994
- mannosylfructose-phosphate phosphatase (EC 3.1.3.79): beta-D-fructofuranosyl-alpha-D-mannopyranoside 6F-phosphate + H2O = beta-D-fructofuranosyl-alpha-D-mannopyranoside + phosphate
   note: natural substrates
   ids: KEGG R08982; MetaCyc RXN-9936; BRENDA BR48995
Gene names in square brackets are Swiss-Prot proteins with that EC number.